Rho, rhodopsin (Rattus norvegicus)

Lipid-related gene in the LIPID MAPS Proteome Database (LMP012432). Gene ID 24717. UniProt P51489.

Map Location: 4q42
Summary: visual pigment protein of rod photoreceptors involved in G-protein coupled receptor mediated signaling and phototransduction [RGD, Feb 2006]
KEGG pathways: Phototransduction
Reactome pathways: Activation of the phototransduction cascade; Class A/1 (Rhodopsin-like receptors); Disease; Diseases associated with visual transduction; G alpha (i) signalling events; GPCR downstream signaling; GPCR ligand binding; Inactivation, recovery and regulation of the phototransduction cascade; Opsins; Signal Transduction; Signaling by GPCR; The canonical retinoid cycle in rods (twilight vision); The phototransduction cascade; Visual phototransduction
GO function: G-protein coupled receptor activity (IEA); metal ion binding (IEA); photoreceptor activity (IEA); retinal binding (IDA); spectrin binding (IDA)
GO process: protein phosphorylation (IEA); protein-chromophore linkage (IEA); red, far-red light phototransduction (IDA); retina development in camera-type eye (IEA); rhodopsin mediated signaling pathway (IDA); visual perception (IEA)
GO component: Golgi apparatus (IEA); cell-cell junction (IEA); integral component of membrane (IEA); photoreceptor inner segment membrane (ISS); photoreceptor outer segment (IDA); photoreceptor outer segment membrane (ISS); plasma membrane (ISS); rough endoplasmic reticulum membrane (IDA)
Domains: G protein-coupled receptor, rhodopsin-like; GPCR, rhodopsin-like, 7TM; Opsin; Rhodopsin; Rhodopsin, N-terminal; Visual pigments (opsins) retinal binding site